Organism: Escherichia coli K-12 MG1655
EC: 3.1.3.70
Location: Cytoplasm
General function: Involved in catalytic activity
Specific function: 2(alpha-D-mannosyl)-3-phosphoglycerate + H(2)O = 2(alpha-D-mannosyl)-D-glycerate + phosphate

## Pathways
Collection of Reactions without pathways (PW001891); Fructose and mannose metabolism (ec00051)

## Metabolites
2(alpha-D-mannosyl)-3-phosphoglycerate; 2(alpha-D-Mannosyl)-D-glycerate; 2-(alpha-D-Mannosyl)-3-phosphoglycerate; Inorganic phosphate; Phosphate; Water

## Gene Ontology
Component: cell part; cytoplasm; intracellular part
Function: catalytic activity; hydrolase activity; hydrolase activity, acting on ester bonds; mannosyl-3-phosphoglycerate phosphatase activity; phosphatase activity; phosphoric ester hydrolase activity
Process: metabolic process

## References
PMID 9278503, PMID 16738553

Protein: Putative mannosyl-3-phosphoglycerate phosphatase (yedP, b1955, UniProt P76329); also called MPGP